3,5-dibromo-2-(2,4-dibromophenoxy)phenol, 2,4-dibromo-6-(2,4-dibromophenoxy)phenol biosynthetic gene cluster from Hormoscilla spongeliae SP4 (MIBiG BGC0001490)

Organism: Hormoscilla spongeliae SP4 (NCBI taxon 1962685)
Biosynthetic class: other, pbde
Locus: KX588879.1
Annotation: completeness unknown, quality questionable.

Compounds
- 3,5-dibromo-2-(2,4-dibromophenoxy)phenol: C12H6Br4O2, 469.9656 Da; SMILES BrC1=CC=C(OC=2C(Br)=CC(Br)=CC2O)C(Br)=C1; structure evidence: MS/MS [doi:10.1039/d3np00011g, doi:10.1128/mbio.00821-19]; database ids cyanometdb:CyanoMetDB_2637
- 2,4-dibromo-6-(2,4-dibromophenoxy)phenol: C12H6Br4O2, 469.9656 Da; SMILES BrC1=CC(Br)=CC(OC2=CC=C(Br)C=C2Br)=C1O; structure evidence: MS/MS [doi:10.1039/d3np00011g, doi:10.1128/mbio.00821-19]; database ids cyanometdb:CyanoMetDB_2636

Genes, in cluster order
- AQU14204.1: flavin-dependent halogenase. predicted role: biosynthetic; domains Pyr_redox_2, FMO-like
- AQU14205.1: cytochrome p450. predicted role: biosynthetic; domains p450
- AQU14206.1: iron-sulfur cluster enzyme family protein, amino terminus
- AQU14207.1: iron-sulfur cluster enzyme family protein, carboxy terminus
- AQU14208.1: FAD-binding domain protein. predicted role: biosynthetic, additional; domains Pyr_redox_2
- AQU14209.1: FAD-binding domain protein
- AQU14210.1: hypothetical protein
- AQU14211.1: chorismate lyase. predicted role: biosynthetic; domains DUF98

References: PMID 28319100, doi:10.1039/d3np00011g, doi:10.1128/mbio.00821-19